A KEGG ortholog group

Functional classification
* KEGG Orthology (KO) > Brite Hierarchies > Protein families: genetic information processing > Ribosome biogenesis
* KEGG Orthology (KO) > Brite Hierarchies > RNA family > Non-coding RNAs
* Ribosome biogenesis > Related small nucleolar RNAs > Box C/D snoRNAs > SnoRNAs act as guides for 2'-O-ribose methylation
* Non-coding RNAs > Small nucleolar RNA

This ortholog is small nucleolar RNA SNOR28.
KEGG ortholog K28494
Symbol: SNOR28

References
* Wu S et al. Profiling of RNA ribose methylation in Arabidopsis thaliana. Nucleic Acids Res 49:4104-4119 (2021) PMID:33784398
